KRT18P28 (Homo sapiens): relations recorded in Comparative Toxicogenomics Database

KRT18P28 is affected by temozolomide [PMID 31758290].